Candidate Homo sapiens genes, from OCR of the figure and alias matching: ITK, SLC22A3, JAK1, JAK2, JAK3, TYK2, STAT3

Caption: Experimental flowchart.
Paper: Taxus wallichiana var. chinensis (Pilg.) Florin Aqueous Extract Suppresses the Proliferation and Metastasis in Lung Carcinoma via JAK/STAT3 Signaling Pathway. Leitao Sun, et al. Front Pharmacol. 2021;12:736442. PMC8635059, F1
Pathway figure: Taxus wallichiana var. chinensis (Pilg.) Florin Aqueous Extract Suppresses the Proliferation and Metastasis in Lung Carcinoma via JAK/STAT3 Signaling Pathway
